MNXR120032: matairesinol 4-methyltransferase

Reaction: S-adenosyl-L-homocysteine + isoarctigenin + H(+) = S-adenosyl-L-methionine + (-)-matairesinol
Mass and charge balanced.
EC numbers: 2.1.1

The same reaction in each source database:
- MetaCyc RXN-16365 (matairesinol 4-methyltransferase): S-adenosyl-L-methionine + (-)-matairesinol => isoarctigenin + S-adenosyl-L-homocysteine + H+
- ModelSEED rxn45864 (matairesinol 4-methyltransferase): S-Adenosyl-L-methionine + Matairesinol = S-Adenosyl-homocysteine + H+ + (-)-isoarctigenin
